Ortholog: Alphapapillomavirus replication protein E1
KEGG ortholog K21810
EC: 5.6.2.-

Pathways:
Human papillomavirus infection (map05165)

Functional classification:
KEGG Orthology (KO) > Brite Hierarchies > Viral protein families > Viral proteins
Viral proteins > dsDNA viruses > Human papillomavirus

Cross-references:
GO: 0003678

References:
Tsakogiannis D et al. Sites of disruption within E1 and E2 genes of HPV16 and association with cervical dysplasia. J Med Virol 87:1973-80 (2015) PMID:25959607
